Organism: Cannabis sativa
Category: Metabolic

## Compounds and other labels in the diagram
1-Methylhistidine; 	 3,5,7,9,11,13,15-Heptaoxo-hexadecanoyl-[acp]; 7,9,12-Octaketide intermediate 1; Naringenin

Pathway: Ubiquinone and other terpenoid-quinone biosynthesis 1636480163 1652153943 (PW126908)